Organisms with evidence: Fusarium graminearum, Fusarium graminearum GZ3639
Source: MetaCyc
The source copy stores no step order; order and directions below are inferred from shared metabolites.

Reaction steps:
1. calonectrin + 2 reduced [NADPH-hemoprotein reductase] + 2 oxygen => 7,8-dihydroxycalonectrin + 2 oxidized [NADPH-hemoprotein reductase] + 2 H2O (EC 1.14.14.-)
   enzyme: calonectrin 7,8-dihydroxylase [Gibberella zeae], encoded by Tri1 (Q7Z886)
2. 7,8-dihydroxycalonectrin => 3,15-acetyldeoxynivalenol
   no enzyme is linked to this step in the database
3. 3,15-acetyldeoxynivalenol + H2O => 3-acetyldeoxynivalenol + acetate + H+ (EC 3.1.1.-)
   enzyme: 3,15-acetyldeoxynivalenol C-15 esterase, encoded by Tri8 (E9NX40)
4. 3-acetyldeoxynivalenol + H2O => deoxynivalenol + acetate + H+ (EC 3.1.1.-)
   no enzyme is linked to this step in the database
5. 3,15-acetyldeoxynivalenol + H2O => 15-acetyldeoxynivalenol + acetate + H+ (EC 3.1.1.-)
   enzyme: 3,15-acetyldeoxynivalenol C-3 esterase [Fusarium graminearum GZ3639], encoded by Tri8 (Q96W85)
   follows step 2
6. 15-acetyldeoxynivalenol + H2O => deoxynivalenol + acetate + H+ (EC 3.1.1.-)
   no enzyme is linked to this step in the database

Genes (2): Tri1, Tri8

Pathway name: deoxynivalenol biosynthesis

Identifier: PWY-7712
Synonyms: DON biosynthesis
Pathway class: Tricothecene Biosynthesis
Part of: superpathway of trichothecene biosynthesis
Expected taxonomic range: Fungi
